eos-1 (WB:WBGene00001326)
Organism: Caenorhabditis elegans
Type: Gene Ontology causal activity model

Annotated activities:
- WBGene00001326 acts causally upstream of or within osmosensory signaling pathway [mutant phenotype: PMID 10066248]